Schematic representation of the principal pathways involved in glucose catabolism summarizing recent findings discussed in the Mini Review (red boxes)
Aerobic Glycolysis: Beyond Proliferation. William Jones, et al. Front Immunol. 2015;6:227. PMC4432802, F1

Schematic representation of the principal pathways involved in glucose catabolism summarizing recent findings discussed in the Mini Review (red boxes). (1) 6-phosphofructo-2-kinase/fructose-2, 6-biphosphatase 3 (PFKFB3) has a key role in regulating endothelial cells (ECs)sprouting; (2) switching to aerobic glycolysis is important for trained immunity in monocytes; (3) contact-inhibited fibroblasts rely on the pentose phosphate pathway (PPP) to produce NADPH; (4) GAPDH can function as an mRNA binding protein when not engaged in glycolysis, preventing the production of IFNγ; (5) succinate can act as intracellular signaling molecule, being involved in the production of IL-1β in BMDM; (6) Lactate secreted by cancer cells can act as extracellular signaling molecule, inducing the differentiation of macrophages into tumor-associated macrophages.

Possible Homo sapiens genes, matched automatically to the figure's text: PFKFB3, GAPDH, IFNG
